Molybdopterin biosynthesis in Mycobacterium tuberculosis (strain CDC 1551 / Oshkosh)

Class: Cofactor biosynthesis

Member: GTP 3',8-cyclase 1, gene moaA1 (MT3192), UniProt P9WJS2, EC 4.1.99.22
  GTP + AH2 + S-adenosyl-L-methionine = (8S)-3',8-cyclo-7,8-dihydroguanosine 5'-triphosphate + 5'-deoxyadenosine + L-methionine + A + H(+) [RHEA:49576]
  Cofactors: [4Fe-4S] cluster
  Function: Catalyzes the cyclization of GTP to (8S)-3',8-cyclo-7,8-dihydroguanosine 5'-triphosphate.
  Evidence for the pathway: by sequence model
Member: GTP 3',8-cyclase 2, gene moaA2 (MT0892), UniProt P9WJS0, EC 4.1.99.22
  GTP + AH2 + S-adenosyl-L-methionine = (8S)-3',8-cyclo-7,8-dihydroguanosine 5'-triphosphate + 5'-deoxyadenosine + L-methionine + A + H(+) [RHEA:49576]
  Cofactors: [4Fe-4S] cluster
  Function: Catalyzes the cyclization of GTP to (8S)-3',8-cyclo-7,8-dihydroguanosine 5'-triphosphate.
  Evidence for the pathway: by sequence model
Member: GTP 3',8-cyclase 3, gene moaA3 (MT3427), UniProt P62589, EC 4.1.99.22
  GTP + AH2 + S-adenosyl-L-methionine = (8S)-3',8-cyclo-7,8-dihydroguanosine 5'-triphosphate + 5'-deoxyadenosine + L-methionine + A + H(+) [RHEA:49576]
  Cofactors: [4Fe-4S] cluster
  Evidence for the pathway: by sequence model
Member: Cyclic pyranopterin monophosphate synthase 1, gene moaC1 (MT3194), UniProt P9WJR8, EC 4.6.1.17
  (8S)-3',8-cyclo-7,8-dihydroguanosine 5'-triphosphate = cyclic pyranopterin phosphate + diphosphate [RHEA:49580]
  Function: Catalyzes the conversion of (8S)-3',8-cyclo-7,8-dihydroguanosine 5'-triphosphate to cyclic pyranopterin monophosphate (cPMP).
  Evidence for the pathway: by sequence model
Member: Cyclic pyranopterin monophosphate synthase 2, gene moaC2 (MT0887), UniProt P9WJR6, EC 4.6.1.17
  (8S)-3',8-cyclo-7,8-dihydroguanosine 5'-triphosphate = cyclic pyranopterin phosphate + diphosphate [RHEA:49580]
  Evidence for the pathway: by sequence model
Member: Cyclic pyranopterin monophosphate synthase 3, gene moaC3 (MT3425), UniProt P9WJR4, EC 4.6.1.17
  (8S)-3',8-cyclo-7,8-dihydroguanosine 5'-triphosphate = cyclic pyranopterin phosphate + diphosphate [RHEA:49580]
  Evidence for the pathway: by sequence model
Member: Molybdopterin synthase catalytic subunit 1, gene moaE1 (MT3201), UniProt P9WJR2, EC 2.8.1.12
  2 [molybdopterin-synthase sulfur-carrier protein]-C-terminal-Gly-aminoethanethioate + cyclic pyranopterin phosphate + H2O = molybdopterin + 2 [molybdopterin-synthase sulfur-carrier protein]-C-terminal Gly-Gly + 2 H(+) [RHEA:26333]
  Function: Converts molybdopterin precursor Z into molybdopterin. This requires the incorporation of two sulfur atoms into precursor Z to generate a dithiolene group. The sulfur is provided by MoaD (By similarity).
Member: Molybdopterin synthase catalytic subunit 2, gene moaE2 (MT0889), UniProt P9WJR0, EC 2.8.1.12
  2 [molybdopterin-synthase sulfur-carrier protein]-C-terminal-Gly-aminoethanethioate + cyclic pyranopterin phosphate + H2O = molybdopterin + 2 [molybdopterin-synthase sulfur-carrier protein]-C-terminal Gly-Gly + 2 H(+) [RHEA:26333]
  Function: Converts molybdopterin precursor Z into molybdopterin. This requires the incorporation of two sulfur atoms into precursor Z to generate a dithiolene group. The sulfur is provided by MoaD (By similarity).
Member: Molybdopterin molybdenumtransferase 2, gene moaE2 (MT0454), UniProt P9WJQ4, EC 2.10.1.1
  adenylyl-molybdopterin + molybdate = Mo-molybdopterin + AMP + H(+) [RHEA:35047]
  Cofactors: Mg(2+)
  Function: Catalyzes the insertion of molybdate into adenylated molybdopterin with the concomitant release of AMP.
Member: Molybdopterin molybdenumtransferase 1, gene moeA1 (MT1023), UniProt P9WJQ6, EC 2.10.1.1
  adenylyl-molybdopterin + molybdate = Mo-molybdopterin + AMP + H(+) [RHEA:35047]
  Cofactors: Mg(2+)
  Function: Catalyzes the insertion of molybdate into adenylated molybdopterin with the concomitant release of AMP.
